# CRBN (cereblon)

Organism: Homo sapiens
Source: UbiBrowser, known E3 ligase substrates

E3 family: SINGLE_OTHER

Substrates (6):
- TP63 (tumor protein p63): PMID 31591562
- IKZF1 (IKAROS family zinc finger 1): PMID 24292625
- IKZF3 (IKAROS family zinc finger 3): PMID 29496670
- CRBN (cereblon): PMID 30836149, 31157769
- MAPT (microtubule associated protein tau): PMID 30907729
- SALL4 (spalt like transcription factor 4): Thalidomide binding to CRBN elicits subsequent ubiquitination and proteasomal degradation of CRBN neosubstrates including SALL4, a transcription factor of which polymorphisms phenocopy thalidomide-induced limb defects in humans; PMID 32071327
